EC 1.1.1.284: S-(hydroxymethyl)glutathione dehydrogenase (BRENDA) (part 4 of 11)

Protein in [Candida] boidinii: studied in [Allais 1983, Kato 1990, Schuette 1982, Kato 1979, Sahm 1973, Schuette 1976]; alcohol dehydrogenase III [Van Ophem 1994]; Q8J0F1 [Lee 2002]
Reaction and mechanism in [Candida] boidinii: S-(hydroxymethyl)glutathione + NAD(P)+ = S-formylglutathione + NAD(P)H + H+ (bi bi mechanism) [Kato 1990]; S-(hydroxymethyl)glutathione + NAD(P)+ = S-formylglutathione + NAD(P)H + H+ (ordered bi-bi mechanism) [Kato 1979]
Natural substrates and products in [Candida] boidinii: formaldehyde + glutathione + NAD+ -> S-formylglutathione + NADH + H+ (key step of the methanol catabolism in yeast) [Kato 1990]; formaldehyde + glutathione + NAD+ -> S-formylglutathione + NADH + H+ (inducible enzyme) [Schuette 1982]; formaldehyde + glutathione + NAD+ -> S-formylglutathione + NADH + H+ (key enzyme of the dissimilatory pathway of the methanol metabolism) [Schuette 1982, Kato 1979]; formaldehyde + glutathione + NAD+ -> S-formylglutathione + NADH + H+ (the synthesis of the enzyme is induced by methanol and repressed by glucose) [Sahm 1973]; formaldehyde + glutathione + NAD+ -> S-formylglutathione + NADH + H+ (principal enzyme for biological formaldehyde oxidation) [Van Ophem 1994]; formaldehyde + glutathione + NAD+ -> S-formylglutathione + NADH + H+ (enzyme is found only in methanol-grown cells and is absent in cells grown on ethanol or glucose as carbon source) [Schuette 1976]; the enzyme is essential for growth on methanol [Lee 2002]
Substrates and products in [Candida] boidinii: formaldehyde + glutathione + NAD+ -> S-formylglutathione + NADH + H+ [Allais 1983, Sahm 1973, Van Ophem 1994, Schuette 1976]; formaldehyde + glutathione + NAD+ <=> S-formylglutathione + NADH + H+ (the true substrate is a hemimercaptal, S-hydroxymethylglutathione, spontaneously formed from formaldehyde and glutathione) [Kato 1990, Kato 1979]; methylglyoxal + glutathione + NAD+ -> S-pyruvylglutathione + NADH (89% of the activity with formaldehyde) [Kato 1990]; S-formylglutathione + NADH <=> formaldehyde + glutathione + NAD+ [Kato 1990, Schuette 1982, Kato 1979]; formaldehyde + glutathione + NAD+ <=> S-formylglutathione + NADH + H+ [Schuette 1982]; methylglyoxal + glutathione + NAD+ -> S-pyruvylglutathione + NADH [Schuette 1982, Schuette 1976]
Cofactors in [Candida] boidinii: NAD+ [Allais 1983, Kato 1990, Schuette 1982, Kato 1979, Sahm 1973, Van Ophem 1994, Schuette 1976]; NADH [Kato 1990, Schuette 1982, Kato 1979]; NADP+ (no activity with NADP+) [Kato 1990, Schuette 1982]
Inhibitors (-) in [Candida] boidinii: Cd2+ (1 mM, complete inhibition) [Allais 1983, Schuette 1976]; CN- [Allais 1983]; Cu2+ [Allais 1983, Kato 1990, Schuette 1982]; Hg2+ [Allais 1983, Kato 1990, Schuette 1982]; NADH [Allais 1983, Kato 1979]; Zn2+ [Allais 1983]; ADP [Kato 1990, Schuette 1982]; Ag+ [Kato 1990]; AMP [Kato 1990, Schuette 1982]; ATP [Kato 1990, Schuette 1982]; Cd2+ [Kato 1990, Schuette 1982]; NADH (competitive inhibition, product inhibition) [Kato 1990]; PCMB [Kato 1990, Schuette 1982]; S-formylglutathione [Kato 1990, Kato 1979]; ADP (competitive with respect to NAD+, noncompetitive with respect to S-hydroxymethylglutathione) [Kato 1979]; AMP (competitive with respect to NAD+, noncompetitive with respect to S-hydroxymethylglutathione) [Kato 1979]; ATP (competitive with respect to NAD+, noncompetitive with respect to S-hydroxymethylglutathione) [Kato 1979]; S-hydroxymethylglutathione [Kato 1979]; CN- (1 mM, 42% inhibition) [Schuette 1976]; Cu2+ (1 mM, complete inhibition) [Schuette 1976]; Hg2+ (1 mM, complete inhibition) [Schuette 1976]; iodoacetate (1 mM, 15% inhibition) [Schuette 1976]; PCMB (1 mM, complete inhibition) [Schuette 1976]; Zn2+ (1 mM, 50% inhibition) [Schuette 1976]
KM in [Candida] boidinii: 0.025 mM for NAD+ [Kato 1990]; 0.025 mM for NADH [Kato 1990]; 0.12 mM for S-formylglutathione [Kato 1990]; 0.29 mM for formaldehyde [Kato 1990]; 2.8 mM for methylglyoxal [Kato 1990]; 0.09 mM for NAD+ [Schuette 1982, Schuette 1976]; 0.13 mM for glutathione [Schuette 1982, Schuette 1976]; 0.25 mM for formaldehyde [Schuette 1982, Schuette 1976]; 1.2 mM for methylglyoxal [Schuette 1982, Schuette 1976]; 0.05 mM for NAD+ [Sahm 1973]
Specific activity in [Candida] boidinii: 38.3 µmol/min/mg [Kato 1990]; 47.9 µmol/min/mg [Schuette 1982, Schuette 1976]; 8.7 µmol/min/mg [Sahm 1973]
Subunits in [Candida] boidinii: dimer [Allais 1983]; dimer (2 * 43000, SDS-PAGE) [Kato 1990]; dimer (2 * 40000, SDS-PAGE) [Schuette 1982, Schuette 1976]
Molecular weight in [Candida] boidinii: 43000 Da (2 * 43000, SDS-PAGE) [Kato 1990]; 82000 Da (gel filtration) [Kato 1990]; 40000 Da (2 * 40000, SDS-PAGE) [Schuette 1982, Schuette 1976]; 80000 Da (equilibrium sedimentation) [Schuette 1982, Schuette 1976]
pH optimum in [Candida] boidinii: 8 [Allais 1983, Kato 1990, Sahm 1973, Van Ophem 1994]; 8.5 [Kato 1990, Schuette 1982]; 7.5-9 [Schuette 1976]
Temperature optimum in [Candida] boidinii: 35 °C [Allais 1983]; 34 °C [Schuette 1982]
pH stability in [Candida] boidinii: 6-10 (20°C, 1 h, stable) [Kato 1990]
Thermal stability in [Candida] boidinii: 52 °C (10 min, 50% loss of activity) [Allais 1983]
Stability in [Candida] boidinii: inactivated by freezing and thawing [Schuette 1976]
Storage in [Candida] boidinii: -20°C, in presence of glycerol, stable for at least 6 months [Kato 1990]; 50% glycerol, stable for a long time [Schuette 1976]
Cloning in [Candida] boidinii: expression in Escherichia coli [Lee 2002]
Purification in [Candida] boidinii: partial [Sahm 1973]
Names used in [Candida] boidinii: FLD [Lee 2002]; Glutathione-dependent formaldehyde dehydrogenase [Lee 2002]

Protein in Pisum sativum: studied in [Uotila 1979a, Corpas 2008, Barroso 2013, Kubienova 2014]; class III alcohol dehydrogenase [Fernandez 1997]; P80572 [Lindermayr 2018, Jahnova 2019]
Natural substrates and products in Pisum sativum: formaldehyde + glutathione + NAD+ -> S-formylglutathione + NADH + H+ (main enzymatic system responsible for the formaldehyde elimination) [Fernandez 1997]; S-nitrosoglutathione + NADH -> ? + NAD+ [Barroso 2013]; S-nitrosoglutathione + NAD(P)H + H+ => GSSG + ammonia + NAD(P)+ [Lindermayr 2018]; in the dehydrogenase mode, GSNOR using NAD+ as a coenzyme the oxidation of S-hydroxymethylglutathione (HMGSH), spontaneously formed from formaldehyde and glutathione to S-formylglutathione, which is further hydrolyzed to glutathione and formate by S-formylglutathione hydrolase. In the reductase mode, GSNOR catalyzes the reduction of S-nitrosoglutathione (GSNO) using NADH to an unstable intermediate N-hydroxysulfinamide (GSNHOH). Depending on the local concentration of GSH, GSNHOH is either decomposed to glutathione disulfide (GSSG) and hydroxylamine at high GSH levels, or at low GSH levels spontaneously converts to glutathione sulfinamid (GSONH2), which can be hydrolyzed to glutathione sulfinic acid (GSOOH) and ammonia. Another factor involved in the regulation of GSNO turnover is the accessibility of NADH, a co-substrate in the reduction of GSNO [Jahnova 2019]; S-(hydroxymethyl)glutathione + NAD+ -> S-formylglutathione + NADH + H+ [Jahnova 2019]; S-nitrosoglutathione + NADH + H+ => GSSG + ammonia + NAD+ [Jahnova 2019]
Substrates and products in Pisum sativum: formaldehyde + glutathione + NAD+ -> S-formylglutathione + NADH + H+ [Uotila 1979a]; glyoxal + glutathione + NAD+ -> S-oxoacetylglutathione + NADH (35% of the activity with formaldehyde) [Uotila 1979a]; methylglyoxal + glutathione + NAD+ -> S-pyruvylglutathione + NADH (90% of the activity with formaldehyde) [Uotila 1979a]; formaldehyde + glutathione + NAD+ -> S-formylglutathione + NADH + H+ (the true substrate is a hemimercaptal, S-hydroxymethylglutathione, spontaneously formed from formaldehyde and glutathione) [Fernandez 1997]; formaldehyde + S-hydroxymethyl glutathione + NAD+ -> ? [Fernandez 1997]; S-nitrosoglutathione + NADH + H+ -> ? [Corpas 2008]; plant GSNOR catalyzes the oxidation of HMGSH, geraniol, cinnamyl alcohol, omega-hydroxyfatty acids, and aliphatic alcohols with chains longer than four carbons, to corresponding aldehydes using NAD+ as a coenzyme. Short-chain alcohols, e.g. ethanol and propanol, are not enzyme substrates. In the reductase mode, plant GSNOR preferentially catalyzes the reduction of GSNO, while reactions with either aliphatic or aromatic aldehydes are insignificant. GSNO is reduced with 15-20times higher catalytic efficiency compared to the oxidation of HMGSH [Jahnova 2019]
Cofactors in Pisum sativum: NAD+ [Uotila 1979a, Fernandez 1997]; NADH [Corpas 2008, Barroso 2013, Lindermayr 2018, Jahnova 2019]; NADPH [Lindermayr 2018]; GSNOR cannot use NADPH in the reduction of GSNO [Jahnova 2019]
Metals and ions in Pisum sativum: Zn2+ (the enzyme is a homodimer coordinating two zinc atoms per subunit) [Lindermayr 2018]
Inhibitors (-) in Pisum sativum: oxidative post-translationally modification of GSNOR inhibits the activity of the enzyme suggesting a direct crosstalk between reactive oxygen species (ROS)- and reactive nitrogen species (RNS)-signaling [Lindermayr 2018]; Cd2+ (in pea leaves treated with 0.05 mM cadmium, GSNOR expression and activity are decreased by about 30%) [Jahnova 2019]
KM in Pisum sativum: 0.002 mM for S-hydroxymethyl glutathione [Fernandez 1997]; 0.0065 mM for NAD+ (reaction with S-hydroxymethyl glutathione) [Fernandez 1997]; 0.14 mM for NAD+ (reaction with S-hydroxymethyl glutathione) [Fernandez 1997]
kcat in Pisum sativum: 6.33 s-1 for S-hydroxymethyl glutathione [Fernandez 1997]
Specific activity in Pisum sativum: 2.78 µmol/min/mg [Uotila 1979a]
Function in Pisum sativum: physiological function (GSNOR is able to regulate the level of S-nitrosoglutathione and indirectly the NO content and its availability) [Corpas 2008]; metabolism (metabolism and signaling function of nitric oxide and S-nitrosoglutathione in plant peroxisomes, overview) [Barroso 2013]; physiological function (S-nitrosoglutathione reductase catalyzes its decomposition and protein tyrosine nitration) [Barroso 2013]; evolution (GSNOR belongs to the class III alcohol dehydrogenase family) [Lindermayr 2018]; malfunction (oxidative post-translationally modification of GSNOR inhibits the activity of the enzyme suggesting a direct crosstalk between ROS- and RNS-signaling, regulatory effects of reactive oxygen species (ROS) on GSNOR, overview. Physiological function of ROS-dependent inhibition of GSNOR) [Lindermayr 2018]; cysteine residues are targets for reversible and irreversible redox-modifications and play an important role in redox signaling. GSNOR is remarkably cysteine rich. In total plant GSNORs have 14 to 16 cysteine residues. Thirteen of them are highly conserved within plant GSNORs. Three of them (Cys10, Cys271, Cys370) are located on the protein surface making them directly accessible for post-translational modifications. Moreover, three cysteine residues (Cys47, Cys177, Cys271) are located in the substrate binding site, where Cys47 and Cys177 are coordinating the catalytic Zn2+ together with His69 and a water molecule. The structural Zn2+ is coordinated by Cys99, Cys102, Cys105, and Cys113. Accessibility and physico-chemical features of cysteine residues define their redox-reactivity and the 3-dimensional structure of GSNOR allows to identifying such surface-exposed, redox-sensitive cysteine residues [Lindermayr 2018]; physiological function (nitric oxide radical (radical NO) acts as signaling molecule in plants being involved in diverse physiological processes such as germination, root growth, stomata closing and response to biotic and abiotic stress. S-Nitrosoglutathione (GSNO) is the storage and transport form of radical NO and has a very important function in radical NO signaling since it can transfer its radical NO moiety to other proteins (trans-nitrosylation). The level of GSNO and thus the level of S-nitrosylated proteins are regulated by GSNO-reductase (GSNOR). In this way, this enzyme regulates the S-nitrosothiol levels and plays a balancing role in fine-tuning radical NO signaling) [Lindermayr 2018]; evolution (GSNOR is evolutionarily conserved, it is reclassified as S-(hydroxymethyl)glutathione dehydrogenase (EC 1.1.1.284). FALDH and ADH3 are identical enzymes. GSNOR also is a Zn-dependent medium-chain class III alcohol dehydrogenase (ADH3, EC 1.1.1.1). GSNOR also is glutathione-dependent formaldehyde dehydrogenase (FALDH, EC 1.2.1.1). Eukaryotic GSNORs are highly conserved and unusually cysteine-rich proteins) [Jahnova 2019]
Function in Pisum sativum: malfunction (a fast increase in S-nitrosothiol content and a reduction of the leaf photosynthesis ratio are a result of suppressed GSNOR activity with specific inhibitors) [Jahnova 2019]; physiological function (S-nitrosoglutathione reductase (GSNOR) is the master regulator of protein S-nitrosation in plant NO signaling. GSNOR functions are mediated by its enzymatic activity, which catalyzes irreversible GSNO conversion to oxidized glutathione within the cellular catabolism of nitric oxide. GSNOR is involved in the maintenance of balanced levels of reactive nitrogen species and in the control of cellular redox state. Multiple functions of GSNOR in plant development via NO-dependent and -independent signaling mechanisms and in plant defense responses to abiotic and biotic stress conditions. It is the key enzyme of the regulation of S-nitrosation and formaldehyde detoxification. Via removing GSNO, GSNOR plays a critical role in the metabolism of RNSs, in the homeostasis of intracellular levels of NO and in control of the trans-nitrosation equilibrium between S-nitrosylated proteins and GSNO, the most common low-molecular weight S-nitrosothiol. In trans-nitrosation reactions, the nitroso group is transferred among thiols on proteins and low-molecular weight peptides. GSNO reduction by GSNOR is an irreversible reaction, and the products can no longer nitrosate cellular proteins. GSNOR is a cytosolic enzyme that catalyzes the NADH-dependent reduction of GSNO, leading to the formation of glutathione disulfide (GSSG) and ammonium. GSNOR also is glutathione-dependent formaldehyde dehydrogenase (FALDH, EC 1.2.1.1). The proper substrate for FALDH is the hemithioacetal S-hydroxymethylglutathione (HMGSH), formed nonenzymatically from formaldehyde and glutathione. The enzyme is reclassified as S-(hydroxymethyl)glutathione dehydrogenase. Enzyme reactions overview. Since GSNOR cannot use NADPH in the reduction of GSNO, it is controlled by NADH availability and increasing levels of NADH are proposed to trigger the GSNO reduction. GSNOR enzymes themselves produce NADH in the process of the oxidation of formaldehyde, formaldehyde likely triggers the reduction of GSNO, regulation of the enzyme, overview. GSNOR modulates NO-induced nitrosative stress in rice plants grown under aluminum stress, which leads to accumulation of both ROSs and RNSs) [Jahnova 2019]
Expression in Pisum sativum: up-regulated (after infection with Plasmoara halstedii, GSNO is exclusively located in a layer of cells close to the epidermal cells and GSNOR is induced in both cortex and epidermal cells) [Barroso 2013]; down-regulated (strong down-regulation of GSNOR in hypocotyls of etiolated pea plants, which do not recover to values of green plants even 168 h after the transfer to normal light regime) [Kubienova 2014]; down-regulated (in pea leaves treated with 0.05 mM cadmium, GSNOR expression and activity are decreased by about 30%) [Jahnova 2019]; enzyme expression levels at different light conditions in different tissues, overview [Jahnova 2019]; up-regulated (a significant increase in enzyme expression is observed in leaves of pea plants exposed to continuous light and continuous dark) [Jahnova 2019]
Localisation in Pisum sativum: chloroplast (presence of S-nitrosoglutathione, S-nitrosoglutathione reductase and nitrated proteins) [Barroso 2013]; cytosol (presence of S-nitrosoglutathione, S-nitrosoglutathione reductase and nitrated proteins) [Barroso 2013]; mitochondrion (presence of S-nitrosoglutathione, S-nitrosoglutathione reductase and nitrated proteins) [Barroso 2013]; enzyme subcellular localization study, immunogold labeling and electron microscopy, overview [Barroso 2013]; peroxisome [Barroso 2013, Lindermayr 2018]; peroxisome (presence of S-nitrosoglutathione, S-nitrosoglutathione reductase and nitrated proteins) [Barroso 2013]; chloroplast [Lindermayr 2018]; cytosol [Lindermayr 2018, Jahnova 2019]; mitochondrion [Lindermayr 2018]; nucleus [Lindermayr 2018]
Source tissue in Pisum sativum: seed [Uotila 1979a]; leaf [Corpas 2008, Barroso 2013, Lindermayr 2018, Jahnova 2019]; hypocotyl (epidermal and cortex cells of hypocotyls. After infection with Plasmoara halstedii, GSNO is exclusively located in a layer of cells close to the epidermal cells and GSNOR is induced in both cortex and epidermal cells) [Barroso 2013]; hypocotyl (strong down-regulation of GSNOR in hypocotyls of etiolated pea plants, which do not recover to values of green plants even 168 h after the transfer to normal light regime) [Kubienova 2014]; root [Jahnova 2019]; stem [Jahnova 2019]
Subunits in Pisum sativum: dimer (2 * 42100, SDS-PAGE) [Uotila 1979a]; homodimer [Lindermayr 2018]
Molecular weight in Pisum sativum: 42100 Da (2 * 42100, SDS-PAGE) [Uotila 1979a]; 82300 Da (gel filtration) [Uotila 1979a]
pH optimum in Pisum sativum: 6 (below, reaction with S-formylglutathione + NADH) [Uotila 1979a]; 8-9 (reaction with formaldehyde + NAD+ + glutathione) [Uotila 1979a]
Stability in Pisum sativum: enzyme is unstable in purified state [Uotila 1979a]; freezing almost completely destroys activity [Uotila 1979a]
Storage in Pisum sativum: 0°C, half-life is about 10 days [Uotila 1979a]
Names used in Pisum sativum: GSNO reductase [Corpas 2008, Barroso 2013]; GSNOR [Corpas 2008, Barroso 2013, Lindermayr 2018, Jahnova 2019]; S-nitrosoglutathione reductase [Corpas 2008, Barroso 2013, Lindermayr 2018, Jahnova 2019]; ADH3 [Jahnova 2019]; FALDH [Jahnova 2019]; HMGSH dehydrogenase [Jahnova 2019]

Protein in Komagataella pastoris: studied in [Allais 1983, Kato 1990]; NRRL-Y-11328 [Patel 1983]
Substrates and products in Komagataella pastoris: formaldehyde + glutathione + NAD+ -> S-formylglutathione + NADH + H+ [Allais 1983]; formaldehyde + glutathione + NAD+ <=> S-formylglutathione + NADH + H+ [Kato 1990, Patel 1983]; methylglyoxal + glutathione + NAD+ -> S-pyruvylglutathione + NADH [Kato 1990, Patel 1983]; S-formylglutathione + NADH <=> formaldehyde + glutathione + NAD+ [Kato 1990, Patel 1983]
Cofactors in Komagataella pastoris: NAD+ [Allais 1983, Kato 1990, Patel 1983]; NADH [Kato 1990, Patel 1983]; NADP+ (no activity with NADP+) [Kato 1990, Patel 1983]
Inhibitors (-) in Komagataella pastoris: Cd2+ (1 mM, complete inhibition) [Allais 1983, Patel 1983]; citrate (1 mM, 24% inhibition) [Allais 1983]; CN- (1 mM, 48% inhibition) [Allais 1983]; Cu2+ (1 mM, 76% inhibition) [Allais 1983]; EDTA (1 mM, 12% inhibition) [Allais 1983]; Hg2+ (1 mM, 90% inhibition) [Allais 1983]; NADH (product inhibition) [Allais 1983]; NO2- (1 mM, 14% inhibition) [Allais 1983]; Zn2+ (1 mM, 28% inhibition) [Allais 1983]; Cd2+ [Kato 1990]; Cu2+ [Kato 1990, Patel 1983]; Hg2+ [Kato 1990]; NADH [Kato 1990]; PCMB [Kato 1990]; 1,10-phenanthroline (1 mM, 30% inhibition) [Patel 1983]; 2,2'-dipyridyl (1 mM, 20% inhibition) [Patel 1983]; Hg2+ (1 mM, complete inhibition) [Patel 1983]; imidazole (1 mM, 32% inhibition) [Patel 1983]; iodoacetamide (1 mM, 20% inhibition) [Patel 1983]; NEM (1 mM, 35% inhibition) [Patel 1983]; PCMB (1 mM, complete inhibition) [Patel 1983]; Zn2+ (1 mM, 40% inhibition) [Patel 1983]
KM in Komagataella pastoris: 0.24 mM for NAD+ [Allais 1983]; 0.43 mM for formaldehyde [Allais 1983]; 0.48 mM for glutathione [Allais 1983]; 0.12 mM for NAD+ [Patel 1983]; 0.16 mM for reduced glutathione [Patel 1983]; 0.25 mM for NADH [Patel 1983]; 0.31 mM for formaldehyde [Patel 1983]; 0.6 mM for S-formylglutathione [Patel 1983]
kcat in Komagataella pastoris: 0.233 s-1 for glutathione [Allais 1983]; 0.267 s-1 for formaldehyde [Allais 1983]
Specific activity in Komagataella pastoris: 10.2 µmol/min/mg [Allais 1983]; 2090 µmol/min/mg [Patel 1983]
Subunits in Komagataella pastoris: dimer (2 * 39000, SDS-PAGE) [Allais 1983]; dimer [Kato 1990]; dimer (2 * 41000, SDS-PAGE) [Patel 1983]
Molecular weight in Komagataella pastoris: 39000 Da (2 * 39000, SDS-PAGE) [Allais 1983]; 84000 Da (gel filtration) [Allais 1983, Patel 1983]; 41000 Da (2 * 41000, SDS-PAGE) [Patel 1983]
pH optimum in Komagataella pastoris: 7.9 [Allais 1983]; 8 [Allais 1983, Kato 1990]; 8.5 [Kato 1990]; 8 (oxidation of formaldehyde) [Patel 1983]
pH range in Komagataella pastoris: 6.4-9.3 (50% of maximal activity at pH 6.4 and at pH 9.3) [Allais 1983]; 7-9 (pH 7.0: about 55% of maximal activity, pH 9.0: about 90% of maximal activity) [Patel 1983]
Temperature optimum in Komagataella pastoris: 47 °C [Allais 1983]
Temperature range in Komagataella pastoris: 20-65 °C (20°C: about 60% of maximal activity, 65°C: about 40% of maximal activity) [Allais 1983]
pH stability in Komagataella pastoris: 6.1 (37°C, 10 min, 50% loss of activity) [Allais 1983]; 7 (37°C, 10 min, about 20% loss of activity) [Allais 1983]; 8.5 (37°C, 10 min, about 30% loss of activity) [Allais 1983]; 9.4 (37°C, 10 min, about 50% loss of activity) [Allais 1983]
Thermal stability in Komagataella pastoris: 52 °C (10 min, 50% loss of activity) [Allais 1983]
Storage in Komagataella pastoris: 4°C, in presence of glycerol, 70-80% recovery of activity after 7 days [Allais 1983]

Protein in Rattus norvegicus: studied in [Goodman 1971, Uotila 1974]; class II alcohol dehydrogenase [Fernandez 1997, Koivusalo 1993]; male [Galbis-Estrada 2012]; Adh4 (Q7TQ90) (multienzyme complex) [Castillo 2021]
Natural substrates and products in Rattus norvegicus: S-nitrosoglutathione + NADH + H+ => GSSG + ammonia + NAD+ [Castillo 2021]
Substrates and products in Rattus norvegicus: formaldehyde + glutathione + NAD+ -> S-formylglutathione + NADH + H+ [Goodman 1971]; formaldehyde + glutathione + NAD+ -> S-formylglutathione + NADH + H+ (the true substrate is a hemimercaptal, S-hydroxymethylglutathione, spontaneously formed from formaldehyde and glutathione) [Fernandez 1997]; formaldehyde + S-hydroxymethyl glutathione + NAD+ -> ? [Fernandez 1997]; formaldehyde + glutathione + NAD+ <=> S-formylglutathione + NADH + H+ [Uotila 1974]; formaldehyde + glutathione + NADP+ <=> S-formylglutathione + NADPH + H+ [Uotila 1974, Koivusalo 1993]; S-formylglutathione + NADH <=> formaldehyde + glutathione + NAD+ [Uotila 1974]; formaldehyde + 6-mercaptohexanoate + NAD+ -> S-formyl-6-mercaptohexenoate + NADH (30% of the activity with glutathione) [Koivusalo 1993]; formaldehyde + 8-mercaptooctanoate + NAD+ -> S-formyl-8-mercaptooctanoate + NADH (35% of the activity with glutathione) [Koivusalo 1993]; formaldehyde + captopril + NAD+ -> S-formylcaptopril + NADH (8% of the activity with glutathione) [Koivusalo 1993]; formaldehyde + glutathione + NAD+ <=> S-formylglutathione + NADH + H+ (the true substrate is a hemimercaptal, S-hydroxymethylglutathione, spontaneously formed from formaldehyde and glutathione) [Koivusalo 1993]; formaldehyde + glutathione monomethyl ester + NAD+ -> S-formylglutathione monomethyl ester + NADH (70% of the activity with glutathione) [Koivusalo 1993]
Cofactors in Rattus norvegicus: NAD+ [Goodman 1971, Fernandez 1997, Uotila 1974, Koivusalo 1993, Castillo 2021]; NADP+ (no activity with NADP+) [Goodman 1971]; NADH [Castillo 2021]
Metals and ions in Rattus norvegicus: does not contain metal [Goodman 1971]
Activators (+) in Rattus norvegicus: pyrazole (stimulates) [Goodman 1971]
Inhibitors (-) in Rattus norvegicus: folic acid [Goodman 1971]; S-formylglutathione (product inhibition with S-hydroxymethylglutathione) [Uotila 1974, Koivusalo 1993]; 12-oxododecanoic acid (linear competitive) [Koivusalo 1993]; 5-chloro-3-(2-[4-ethoxyphenyl) (ethyl) amino]-2-oxoethyl)-1H-indole-2-carboxylic acid (C2) [Castillo 2021]
KM in Rattus norvegicus: 0.0071 mM for formaldehyde [Goodman 1971]; 0.01 mM for NAD+ [Goodman 1971]; 0.00092 mM for S-hydroxymethyl glutathione [Fernandez 1997]; 0.006 mM for glutathione [Koivusalo 1993]; 0.125 mM for glutathione monomethyl ester [Koivusalo 1993]
kcat in Rattus norvegicus: 3.6 s-1 for S-hydroxymethyl glutathione [Fernandez 1997]
Specific activity in Rattus norvegicus: 0.092 µmol/min/mg [Goodman 1971]
Function in Rattus norvegicus: malfunction (pharmacological inhibition of S-nitrosoglutathione reductase reduces cardiac damage induced by ischemia-reperfusion) [Castillo 2021]; physiological function (S-nitrosoglutathione reductase (GSNOR) is an enzyme involved in the metabolism of S-nitrosothiols by producing denitrosylation, thus limiting the cardioprotective effect of NO. Cardioprotective effects of nitric oxide (NO) have been described through S-nitrosylation of several important proteins in the mitochondria of the cardiomyocyte. GSNOR plays a role in normal cardiac function, affecting vascular tone and cardiac contractility) [Castillo 2021]
Localisation in Rattus norvegicus: cytoplasm [Galbis-Estrada 2012]; immunohistochemic localization study, overview [Galbis-Estrada 2012]; nucleus [Galbis-Estrada 2012]; mitochondrion [Castillo 2021]
Source tissue in Rattus norvegicus: liver [Goodman 1971, Uotila 1974, Koivusalo 1993]; brain [Uotila 1974]; cardiac muscle [Uotila 1974]; kidney [Uotila 1974]; skeletal muscle [Uotila 1974]; eye [Galbis-Estrada 2012]; immunohistochemic localization study, overview [Galbis-Estrada 2012]; optic nerve (high content) [Galbis-Estrada 2012]; retina [Galbis-Estrada 2012]; cardiac muscle fiber [Castillo 2021]; heart [Castillo 2021]
Molecular weight in Rattus norvegicus: 110000 Da (gel filtration) [Goodman 1971]
pH optimum in Rattus norvegicus: 7.5-8.4 [Goodman 1971]; 8 (assay at) [Castillo 2021]
pH range in Rattus norvegicus: 6.8-9.3 (pH 6.8: about 80% of maximal activity, pH 9.3: about 90% of maximal activity) [Goodman 1971]
Temperature optimum in Rattus norvegicus: 25 °C (assay at) [Castillo 2021]
Names used in Rattus norvegicus: ADH3 [Galbis-Estrada 2012]; Glutathione-dependent formaldehyde dehydrogenase [Galbis-Estrada 2012]; ADH4 [Castillo 2021]; alcohol dehydrogenase 5 (UniProt) [Castillo 2021]; GSNOR [Castillo 2021]; S-nitrosoglutathione reductase [Castillo 2021]

References:
[Uotila 1979a] Uotila, L.; Koivusalo, M. Purification of formaldehyde and formate dehydrogenases from pea seeds by affinity chromatography and S-formylglutathione as the intermediate of formaldehyde metabolism (1979), Arch. Biochem. Biophys., 196, 33-45.
[Allais 1983] Allais, J.J.; Louktibi, A.; Baratti, J. Oxidation of methanol by the yeast, Pichia pastoris. Purification and properties of the formaldehyde dehydrogenase (1983), Agric. Biol. Chem., 47, 1509-1516.
[Kato 1990] Kato, N. Formaldehyde dehydrogenase from methylotrophic yeasts (1990), Methods Enzymol., 188, 455-462.
[Goodman 1971] Goodman, J.I.; Tephly, T.R. A comparison of rat and human liver formaldehyde dehydrogenase (1971), Biochim. Biophys. Acta, 252, 489-505.
[Patel 1983] Patel, R.N.; Hou, C.T.; Derelanko, P. Microbial oxidation of methanol: purification and properties of formaldehyde dehydrogenase from a Pichia sp. NRRL-Y-11328 (1983), Arch. Biochem. Biophys., 221, 135-142.
[Schuette 1982] Schuette, H.; Kula, M.R.; Sahm, H. Formaldehyde dehydrogenase from Candida boidinii (1982), Methods Enzymol., 89, 527-531.
[Kato 1979] Kato, N.; Sahm, H.; Wagner, F. Steady-state kinetics of formaldehyde dehydrogenase and formate dehydrogenase from a methanol-utilizing yeast, Candida boidinii (1979), Biochim. Biophys. Acta, 566, 12-20.
[Sahm 1973] Sahm, H.; Wagner, F. Microbial assimilation of methanol. Properties of formaldehyde dehydrogenase and formate dehydrogenase from Candida boidinii (1973), Arch. Mikrobiol., 90, 263-268.
[Fernandez 1997] Fernandez, M.R.; Biosca, J.A.; Martinez, M.C.; Achkor, H.; Farres, J.; Pares, X. Formaldehyde dehydrogenase from yeast and plant: implications for the general functional and structural significance of class III alcohol dehydrogenase (1997), Adv. Exp. Med. Biol., 414, 373-381.
[Van Ophem 1994] Van Ophem, P.W.; Duine, J.A. NAD- and co-substrate (GSH or factor)-dependent formaldehyde dehydrogenases from methylotrophic microorganisms act as a class III alcohol dehydrogenase (1994), FEMS Microbiol. Lett., 116, 87-93.
[Uotila 1974] Uotila, L.; Koivusalo, M. Formaldehyde dehydrogenase from human liver. Purification, properties, and evidence for the formation of glutathione thiol esters by the enzyme (1974), J. Biol. Chem., 249, 7653-7663.
[Schuette 1976] Schuette, H.; Flossdorf, J.; Sahm, H.; Kula, M.R. Purification and properties of formaldehyde dehydrogenase and formate dehydrogenase from Candida boidinii (1976), Eur. J. Biochem., 62, 151-160.
[Koivusalo 1993] Koivusalo, M.; Uotila, L. Glutathione-dependent formaldehyde dehydrogenase/class III alcohol dehydrogenase: Further characterization of the rat liver enzyme (1993), Adv. Exp. Med. Biol., 328, 465-474.
[Lee 2002] Lee, B.; Yurimoto, H.; Sakai, Y.; Kato, N. Physiological role of the glutathione-dependent formaldehyde dehydrogenase in the methylotrophic yeast Candida boidinii (2002), Microbiology, 148, 2697-2704.
[Corpas 2008] Corpas, F.J.; Carreras, A.; Esteban, F.J.; Chaki, M.; Valderrama, R.; del Rio, L.A.; Barroso, J.B. Localization of S-nitrosothiols and assay of nitric oxide synthase and S-nitrosoglutathione reductase activity in plants (2008), Methods Enzymol., 437, 561-574.
[Barroso 2013] Barroso, J.; Valderrama, R.; Corpas, F. Immunolocalization of S-nitrosoglutathione, S-nitrosoglutathione reductase and tyrosine nitration in pea leaf organelles (2013), Acta Physiol. Plant., 35, 2635-2640.
[Galbis-Estrada 2012] Galbis-Estrada, C.; Pons-Vazquez, S.; Gallego-Pinazo, R.; Lleo-Perez, A.; Garcia-Medina, J.J.; Bou, V.V.; Sanz-Solana, P.; Pinazo-Duran, M.D. Glutathione-dependent formaldehyde dehydrogenase (ADH3) and low km mitochondrial aldehyde dehydrogenase (ALDH2). New evidence for differential expression in the rat retina in response to oxidative stress (2012), Free Radic. Res., 46, 77-84.
[Kubienova 2014] Kubienova, L.; Ticha, T.; Jahnova, J.; Luhova, L.; Mieslerova, B.; Pet?ivalsky, M. Effect of abiotic stress stimuli on S-nitrosoglutathione reductase in plants (2014), Planta, 239, 139-146.
[Castillo 2021] Castillo, O.A.; Herrera, G.; Manriquez, C.; Rojas, A.F.; Gonzalez, D.R. Pharmacological inhibition of S-nitrosoglutathione reductase reduces cardiac damage induced by ischemia-reperfusion (2021), Antioxidants (Basel), 10, 555 .
[Lindermayr 2018] Lindermayr, C. Crosstalk between reactive oxygen species and nitric oxide in plants key role of S-nitrosoglutathione reductase (2018), Free Radic. Biol. Med., 122, 110-115 .
[Jahnova 2019] Jahnova, J.; Luhova, L.; Petrivalsky, M. S-nitrosoglutathione reductase - the master regulator of protein S-nitrosation in plant NO signaling (2019), Plants (Basel), 8, 48 .